Target: GOLGA3
Organism: Homo sapiens
Identifier: Q08378
Protein name: Golgin subfamily A member 3

Regulation collected from pathway and interaction resources:
- CASP2 (Caspase-2) inhibits GOLGA3 [HPRD, HPRD-phos, SPIKE; PMID 10791974]
- CASP3 (Caspase-3) acts on GOLGA3 [HPRD, HPRD-phos; PMID 10791974]
- CASP7 (Caspase-7) acts on GOLGA3 [HPRD, HPRD-phos; PMID 10791974]
- MAP3K11 (Mitogen-activated protein kinase kinase kinase 11) activates GOLGA3 [SIGNOR; PMID 14734651]
- Cleavage at Asp59 by CASP2 [HPRD; PMID 10791974]
- Cleavage at Asp139 by CASP3 [HPRD; PMID 10791974]
- Cleavage at Asp311 by CASP3 [HPRD; PMID 10791974]; CASP2 [HPRD; PMID 10791974]; CASP7 [HPRD; PMID 10791974]
- Binding partners, no direction known: GOLGA7 [HPRD, Lit-BM-17; PMID 14522980]; TSNAX [HINT, HPRD; PMID 26496610, 33961781, 12036294]

Intercellular roles and location: intracellular